# rno-miR-125a-3p

Organism: Rattus norvegicus
Source: miRTarBase
Content: experimentally tested microRNA to target interactions; genes are those of the organism named

Repressed targets with strong evidence (1):
- Scarb1 (scavenger receptor class B, member 1): Luciferase reporter assay (site CTCTGCTGTCACCTGACACTGAAT, CTCTGCTGTCAGGAGACACTGAAT); PMID 23045399
